A KEGG ortholog group

Functional classification
- KEGG Orthology (KO) > Not Included in Pathway or Brite > Unclassified: metabolism > Enzymes with EC numbers
- Enzymes > 5. Isomerases > 5.4  Intramolecular transferases > 5.4.99  Transferring other groups > 5.4.99.64  2-hydroxyisobutanoyl-CoA mutase

This ortholog is 2-hydroxyisobutanoyl-CoA mutase small subunit.
KEGG ortholog K20907
Symbol: hcmB
EC: 5.4.99.64

Cross-references
- COG: COG2185

References
- Yaneva N et al. Bacterial acyl-CoA mutase specifically catalyzes coenzyme B12-dependent isomerization of 2-hydroxyisobutyryl-CoA and (S)-3-hydroxybutyryl-CoA. J Biol Chem 287:15502-11 (2012) doi:10.1074/jbc.M111.314690
